(Gal)2 (GlcNAc)4 (LFuc)1 (Man)3 (Xyl)1 (Asn)1
KEGG glycan G13055

## Properties
* Mass: 1901.8 (Asn)
* Composition: (Gal)2 (GlcNAc)4 (LFuc)1 (Man)3 (Xyl)1 (Asn)1

## Pathways
* Various types of N-glycan biosynthesis (map00513)
* Metabolic pathways (map01100)

## References
* Strasser R et al. A unique beta1,3-galactosyltransferase is indispensable for the biosynthesis of N-glycans containing Lewis a structures in Arabidopsis thaliana. Plant Cell 19:2278-92 (2007) PMID:17630273
